Reaction: acetyl-CoA + gentamicin C1a = H(+) + N(2')-acetylgentamicin C1a + CoA
Mass and charge balanced.

The same reaction in each source database:
- KEGG: Acetyl-CoA + Gentamicin C1a <=> CoA + N2'-Acetylgentamicin C1a
- MetaCyc: gentamicin C1a + acetyl-CoA = H+ + N2'-acetylgentamicin C1A + coenzyme A
- Rhea: gentamicin C1a + acetyl-CoA = N(2')-acetylgentamicin C1a + CoA + H(+)
- ModelSEED: Acetyl-CoA + Gentamicin C1a = CoA + H+ + N2'-Acetylgentamicin C1a

Names: acetyl-CoA:gentamicin-C1a N2'-acetyltransferase; Acetyl-CoA:gentamicin-C1a N2'-acetyltransferase; R03056; acetyl-CoA:gentamycin-C1a N2'-acetyltransferase; gentamicin 2'-N-acetyltransferase; gentamycin 2'-N-acetyltransferase; gentamycin acetyltransferase II
EC numbers: 2.3.1.59 (gentamicin 2'-N-acetyltransferase)
Source identifiers: KEGG R03056, MetaCyc GENTAMICIN-2-N-ACETYLTRANSFERASE-RXN, Rhea 24516, ModelSEED rxn02191
MetaNetX MNXR107918
